# Glucagon (gene GCG, UniProt P01272, BMDBP02153, locus 2q21-q22)

Organism: Bos taurus
Type: enzyme
General function: Involved in hormone activity
Specific function: Glucagon plays a key role in glucose metabolism and homeostasis. Regulates blood glucose by increasing gluconeogenesis and decreasing glycolysis. A counterregulatory hormone of insulin, raises plasma glucose levels in response to insulin-induced hypoglycemia (By similarity).; FUNCTION: GLP-1 is a potent stimulator of glucose-dependent insulin release. Play important roles on gastric motility and the suppression of plasma glucagon levels. May be involved in the suppression of satiety and stimulation of glucose disposal in peripheral tissues, independent of the actions of insulin. Have growth-promoting activities on intestinal epithelium. May also regulate the hypothalamic pituitary axis (HPA) via effects on LH, TSH, CRH, oxytocin, and vasopressin secretion. Increases islet mass through stimulation of islet neogenesis and pancreatic beta cell proliferation (By similarity).; FUNCTION: GLP-2 stimulates intestinal growth and up-regulates villus height in the small intestine, concomitant with increased crypt cell proliferation and decreased enterocyte apoptosis. The gastrointestinal tract, from the stomach to the colon is the principal target for GLP-2 action. Plays a key role in nutrient homeostasis, enhancing nutrient assimilation through enhanced gastrointestinal function, as well as increasing nutrient disposal. Stimulates intestinal glucose transport and decreases mucosal permeability (By similarity).; FUNCTION: Oxyntomodulin significantly reduces food intake.; FUNCTION: Glicentin may modulate gastric acid secretion and gastro-pyloro-duodenal activity.

## Associated metabolites
D-Glucose